Class: G protein-coupled receptor

Ligands:
CGP7930 (allosteric modulator, positive; pEC50 6.7; rat; PMID 15126507, 11641424)

Target: GABAB2
Family: GABAB receptors
Genes: human GABBR2; mouse Gabbr2; rat Gabbr2